PPP3CB: innate immunity interactions
Curated in InnateDB. Organism: Homo sapiens.

- GSK3B, PPP3CB, PPP2R4 forms a complex (complex assembly). anti bait coimmunoprecipitation, epithelial cell, neuroblastoma cell line, PMID 19659461
- PPP3CB dephosphorylates GSK3B (dephosphorylation reaction; GSK3B as enzyme target, PPP3CB as enzyme). enzymatic study, PMID 19659461
- PPP3CB physically associates with GSK3B (physical association). anti bait coimmunoprecipitation, epithelial cell, neuroblastoma cell line, PMID 19659461